# (Glc)6 (Man)3
KEGG glycan G05154

## Properties
Mass: 1477.3
Composition: (Glc)6 (Man)3

## Cross-references
CCSD
GlyTouCan: G87610PZ
JCGGDB: JCGG-STR011464
